Pathway: L-proline biosynthesis
Organism: Thermoanaerobacter pseudethanolicus (strain ATCC 33223 / 39E) (Clostridium thermohydrosulfuricum)

Class: Amino-acid biosynthesis

Sub-pathway: L-glutamate 5-semialdehyde from L-glutamate
Step 1 of 2: Glutamate 5-kinase, gene proB (Teth39_1082), UniProt B0K9C4, EC 2.7.2.11
  L-glutamate + ATP = L-glutamyl 5-phosphate + ADP [RHEA:14877]
  Location: Cytoplasm
  Function: Catalyzes the transfer of a phosphate group to glutamate to form L-glutamate 5-phosphate.
  Evidence for the pathway: by sequence model
Step 2 of 2: Gamma-glutamyl phosphate reductase, gene proA (Teth39_1083), UniProt B0K9C5, EC 1.2.1.41
  L-glutamate 5-semialdehyde + phosphate + NADP(+) = L-glutamyl 5-phosphate + NADPH + H(+) [RHEA:19541]
  Location: Cytoplasm
  Evidence for the pathway: by sequence model
